A compound

[Properties]
Formula: C22H25N3O5
Exact mass: 411.1794
Mol weight: 411.451

[Reactions]
Fumitremorgin C + 2 [Reduced NADPH---hemoprotein reductase] + 2 Oxygen <=> this compound + 2 [Oxidized NADPH---hemoprotein reductase] + 2 H2O (R10414, EC 1.14.14.119, 1.14.13.177)
Dimethylallyl diphosphate + this compound <=> Diphosphate + Fumitremorgin B (R10457, EC 2.5.1.110)

[Pathways]
Staurosporine biosynthesis (map00404)
Metabolic pathways (map01100)
Biosynthesis of secondary metabolites (map01110)

[Modules]
Fumitremorgin alkaloid biosynthesis, tryptophan + proline => fumitremorgin C/A (M00786)

This compound is 12alpha,13alpha-Dihydroxyfumitremorgin C.
KEGG compound C20605
Also called: 12,13-Dihydroxyfumitremorgin C

[Cross-references]
PubChem: 172232333
